Organism: Mus musculus
Source: PhosphoSitePlus regulatory sites

Modified sites with a known effect (1):
- S374 phosphorylation: SLSGQIQsPTTEGGF | function: activity, inhibited | note: S295A substitution correlates with increased transactivation activity, implying that phosphorylation can inhibit the transcriptional activation of MZF-2A.  Substitution of three sites (S257/275/295A) further inhibited transcription, suggesting that phosphorylation of these three residues cooperatively inhibits transactivation. | PMID 12427756

Protein: Mzf1 (myeloid zinc finger 1)
Protein type: C2H2-type zinc finger protein; DNA-binding; Transcription factor
UniProt: O70162
